Diagram of a PI3 kinase–aPKC signaling pathway mediating Wnt attraction in axon guidance
Phosphatidylinositol-3-Kinase–Atypical Protein Kinase C Signaling Is Required for Wnt Attraction and Anterior–Posterior Axon Guidance. Alex M. Wolf, et al. J Neurosci. 2008 Mar 26;28(13):3456-3467. PMC6670589, F6

Diagram of a PI3 kinase–aPKC signaling pathway mediating Wnt attraction in axon guidance. PDK-1, Phosphoinositide-dependent kinase-1.
